EC 4.1.1.79: sulfopyruvate decarboxylase (BRENDA)
Reaction: 3-sulfopyruvate = 2-sulfoacetaldehyde + CO2
Class: Lyases > Carbon-carbon lyases > Carboxy-lyases
Synonyms: 3-sulfopyruvate decarboxylase, ComDE, ComE, decarboxylase, sulfopyruvate, MA3298 protein, SpyrDC, sulfopyruvate decarboxylase
BRENDA pathways: coenzyme M biosynthesis
KEGG pathways: Methane metabolism; Microbial metabolism in diverse environments
MetaCyc pathways: coenzyme M biosynthesis I; coenzyme M biosynthesis II; sulfolactate degradation II

Protein in Methanocaldococcus jannaschii: comD (P58415) (subunitb alpha, P58416, subunit beta) [Graupner 2000]
Natural substrates and products in Methanocaldococcus jannaschii: 3-sulfopyruvate -> 2-sulfoacetaldehyde + CO2 (fourth step in biosynthesis of coenzyme M) [Graupner 2000]
Substrates and products in Methanocaldococcus jannaschii: 3-sulfopyruvate -> 2-sulfoacetaldehyde + CO2 [Graupner 2000]
Cofactors in Methanocaldococcus jannaschii: thiamine diphosphate (required) [Graupner 2000]
KM in Methanocaldococcus jannaschii: 0.64 mM for sulfopyruvate [Graupner 2000]
Subunits in Methanocaldococcus jannaschii: dodecamer (alpha6beta6, 6 * 17000 + 6 * 23000, SDS-PAGE) [Graupner 2000]
Molecular weight in Methanocaldococcus jannaschii: 17000 Da (alpha6beta6, 6 * 17000 + 6 * 23000, SDS-PAGE) [Graupner 2000]; 23000 Da (alpha6beta6, 6 * 17000 + 6 * 23000, SDS-PAGE) [Graupner 2000]; 210000 Da (gel filtration) [Graupner 2000]
Oxidation stability in Methanocaldococcus jannaschii: inactivation by oxygen at 80°C and reactivation by reduction with dithionite [Graupner 2000]
Cloning in Methanocaldococcus jannaschii: expression in Escherichia coli [Graupner 2000]

Protein in Methanosarcina acetivorans: studied in [Graham 2009]
Substrates and products in Methanosarcina acetivorans: 3-sulfopyruvate -> 2-sulfoacetaldehyde + CO2 [Graham 2009]
Cofactors in Methanosarcina acetivorans: thiamine diphosphate [Graham 2009]
Molecular weight in Methanosarcina acetivorans: 42300 Da (calculated from amino acid sequence) [Graham 2009]; 43000 Da (refolded MA3298 protein, SDS-PAGE) [Graham 2009]; 103000 Da (NusA-tagged MA3298 protein, SDS-PAGE) [Graham 2009]
Cloning in Methanosarcina acetivorans: expressed in Escherichia coli BL21(DE3) RIL cells containing vector pDG121 [Graham 2009]
Purification in Methanosarcina acetivorans: Ni2+ affinity column chromatography, gel filtration [Graham 2009]
Names used in Methanosarcina acetivorans: ComDE [Graham 2009]; MA3298 protein [Graham 2009]; SpyrDC [Graham 2009]

Protein in Roseovarius nubinhibens: ISM_13335 (A3SN11), ISM_13330 (A3SN10) (subunit alpha and beta) [Denger 2009]
Natural substrates and products in Roseovarius nubinhibens: 3-sulfopyruvate -> 2-sulfoacetaldehyde + CO2 [Denger 2009]
Specific activity in Roseovarius nubinhibens: specific ComDE enzyme activity in extracts from cells grown with sulfolactate is 0.9 mkat/mg protein, 0 mM Tris-HCl (pH 7.5), 1 mM thiamine diphosphate, 1 to 5 mM sulfopyruvate, and protein (0.1-1.0 mg/ml) [Denger 2009]
Function in Roseovarius nubinhibens: physiological function (ComDE is involved in sulfonate degradation) [Denger 2009]
Source tissue in Roseovarius nubinhibens: cell culture (ISM strain) [Denger 2009]
Subunits in Roseovarius nubinhibens: heterodimer (2 subunits, determined by SDS-PAGE) [Denger 2009]
Molecular weight in Roseovarius nubinhibens: 235000 Da (native protein with alpha6beta6-structure, determined by gel filtration) [Denger 2009]
Storage in Roseovarius nubinhibens: purified ComDE is stable under an air atmosphere, it can be stored at 4°C for at least a month without loss of activity [Denger 2009]
Purification in Roseovarius nubinhibens: by anion exchange chromatography, hydrophobic interaction chromatography and gel filtration [Denger 2009]
Names used in Roseovarius nubinhibens: 3-sulfopyruvate decarboxylase [Denger 2009]; ComDE [Denger 2009]

Protein in Methanococcus maripaludis: comE (Q6LWM0) [Sarmiento 2013]
Natural substrates and products in Methanococcus maripaludis: 3-sulfopyruvate -> 2-sulfoacetaldehyde + CO2 [Sarmiento 2013]
Function in Methanococcus maripaludis: malfunction (disruption of the gene comE by transposon mutagenesis results in a partial coenzyme M auxotroph, which grows poorly in the absence of coenzyme M and retains less than 3% of the wild type level of coenzyme M biosynthesis. Upon coenzyme M addition, normal growth of the mutant is restored. Complementation of the mutation with the wild type comE gene in trans restores full growth in the absence of coenzyme M) [Sarmiento 2013]; physiological function (the enzyme plays an important role in coenzyme M biosynthesis) [Sarmiento 2013]
Names used in Methanococcus maripaludis: ComDE [Sarmiento 2013]; ComE [Sarmiento 2013]

References:
[Graupner 2000] Graupner, M.; Xu, H.; White, R.H. Identification of the gene encoding sulfopyruvate decarboxylase, an enzyme involved in biosynthesis of coenzyme M (2000), J. Bacteriol., 182, 4862-4867.
[Graham 2009] Graham, D.E.; Taylor, S.M.; Wolf, R.Z.; Namboori, S.C. Convergent evolution of coenzyme M biosynthesis in the Methanosarcinales: cysteate synthase evolved from an ancestral threonine synthase (2009), Biochem. J., 424, 467-478.
[Denger 2009] Denger, K.; Mayer, J.; Buhmann, M.; Weinitschke, S.; Smits, T.H.; Cook, A.M. Bifurcated degradative pathway of 3-sulfolactate in Roseovarius nubinhibens ISM via sulfoacetaldehyde acetyltransferase and (S)-cysteate sulfolyase (2009), J. Bacteriol., 191, 5648-5656.
[Sarmiento 2013] Sarmiento, F.; Ellison, C.K.; Whitman, W.B. Genetic confirmation of the role of sulfopyruvate decarboxylase in coenzyme M biosynthesis in Methanococcus maripaludis (2013), Archaea, 2013, 185250.